Pathway: fatty acid beta-oxidation
Organism: Pectobacterium carotovorum subsp. carotovorum (strain PC1)

Class: Lipid metabolism

Member: 3-ketoacyl-CoA thiolase, gene fadA (PC1_4045), UniProt C6DI66, EC 2.3.1.16
  an acyl-CoA + acetyl-CoA = a 3-oxoacyl-CoA + CoA [RHEA:21564]
  Location: Cytoplasm
  Evidence for the pathway: by sequence model
Member: 3-ketoacyl-CoA thiolase, gene fadI (PC1_2822), UniProt C6DAL8, EC 2.3.1.16
  an acyl-CoA + acetyl-CoA = a 3-oxoacyl-CoA + CoA [RHEA:21564]
  Location: Cytoplasm
  Function: Catalyzes the final step of fatty acid oxidation in which acetyl-CoA is released and the CoA ester of a fatty acid two carbons shorter is formed.
  Evidence for the pathway: by sequence model
Member: Fatty acid oxidation complex subunit alpha, gene fadJ (PC1_2821), UniProt C6DAL7, EC 4.2.1.17, 5.1.2.3, 1.1.1.35
  a (3S)-3-hydroxyacyl-CoA = a (2E)-enoyl-CoA + H2O [RHEA:16105]
  a 4-saturated-(3S)-3-hydroxyacyl-CoA = a (3E)-enoyl-CoA + H2O [RHEA:20724]
  a (3S)-3-hydroxyacyl-CoA + NAD(+) = a 3-oxoacyl-CoA + NADH + H(+) [RHEA:22432]
  (3S)-3-hydroxybutanoyl-CoA = (3R)-3-hydroxybutanoyl-CoA [RHEA:21760]
  Location: Cytoplasm
  Evidence for the pathway: by sequence model
